A compound

## Properties
* Formula: C17H33NO10S3
* Exact mass: 507.1267
* Mol weight: 507.6396

## Classification
* Phytochemical compounds > Amino acid related compounds > Glucosinolates > Glucosinolates derived from methionine

Name of this compound: Glucoarabin
KEGG compound C17272
Also called: 9-Methylsulfinylnonyl glucosinolate

## Cross-references
* PubChem: 96023677
* ChEBI: 80999
* NIKKAJI: J2.806.262A
